Smith2010 - Response of FOXO Transcription Factors to Post-Translational Modifications Made by Ageing-Related Signalling Pathways (BioModels BIOMD0000000705) (part 2 of 2)

Organism: Eukaryota
Publication: PMID 20567500, doi:doi:10.1371/journal.pone.0011092
Annotated as: NCIT:C17557, GO:0051726, GO:0008152, GO:0043687

Publication: Modelling the response of FOXO transcription factors to multiple post-translational modifications made by ageing-related signalling pathways. | Smith GR, Shanley DP | PloS one , 6/ 2010 , Volume 5 , Issue 6 , pages: e11092 , PubMed ID: 20567500 | Henry Wellcome Laboratory for Biogerontology, Institute for Ageing and Health, Newcastle University, Newcastle upon Tyne, UK. | FOXO transcription factors are an important, conserved family of regulators of cellular processes including metabolism, cell-cycle progression, apoptosis and stress resistance. They are required for the efficacy of several of the genetic interventions that modulate lifespan. FOXO activity is regulated by multiple post-translational modifications (PTMs) that affect its subcellular localization, half-life, DNA binding and transcriptional activity. Here, we show how a mathematical modelling approach can be used to simulate the effects, singly and in combination, of these PTMs. Our model is implemented using the Systems Biology Markup Language (SBML), generated by an ancillary program and simulated in a stochastic framework. The use of the ancillary program to generate the SBML is necessary because the possibility that many regulatory PTMs may be added, each independently of the others, means that a large number of chemically distinct forms of the FOXO molecule must be taken into account, and the program is used to generate them. Although the model does not yet include detailed representations of events upstream and downstream of FOXO, we show how it can qualitatively, and in some cases quantitatively, reproduce the known effects of certain treatments that induce various single and multiple PTMs, and allows for a complex spatiotemporal interplay of effects due to the activation of multiple PTM-inducing treatments. Thus, it provides an important framework to integrate current knowledge about the behaviour of FOXO. The approach should be generally applicable to other proteins experiencing multiple regulations.

41. polyubiquination of dnabound_Foxo1_phosphorylated: dnabound_Foxo1_phosphorylated [dnabound] => dnabound_Foxo1_polyubiquitinated_phosphorylated [dnabound]
   modifier: SCF [cytoplasm] (raises the rate)
   rate = Function_for_conversion_of_dnabound_Foxo1_Pa1_pUb0_to_dnabound_Foxo1_Pa1_pUb1_by_SCF(SCF, cytoplasm, dnabound, dnabound_Foxo1_Pa1_pUb0, kub2)
   GO:0000209
42. degradation of cytoplasm_Foxo1_polyubiquitinated: cytoplasm_Foxo1_polyubiquitinated [cytoplasm] => degr_Foxo1 [cytoplasm]
   modifier: Proteasome [cytoplasm] (raises the rate)
   rate = cytoplasm * Function_for_degradation_of_cytoplasm_Foxo1_Pa0_pUb1(Proteasome, cytoplasm, cytoplasm_Foxo1_Pa0_pUb1, kdeg)
43. degradation of cytoplasm_Foxo1_Pa1_polyubiquitinated: cytoplasm_Foxo1_polyubiquitinated_phosphorylated [cytoplasm] => degr_Foxo1 [cytoplasm]
   modifier: Proteasome [cytoplasm] (raises the rate)
   rate = cytoplasm * Function_for_degradation_of_cytoplasm_Foxo1_Pa1_pUb1(Proteasome, cytoplasm, cytoplasm_Foxo1_Pa1_pUb1, kdeg)
44. transcription of inr by dnabound_Foxo1: null [cytoplasm] => nucleus_RNA_Inr [nucleus]
   modifier: dnabound_Foxo1_unpolyubiquitinated_unphosphorylated [dnabound] (raises the rate)
   rate = Function_for_transcription_of_inr_by_dnabound_Foxo1_Pa0_pUb0(dnabound, dnabound_Foxo1_Pa0_pUb0, ktranscr)
45. transcription of sod2 by dnabound_Foxo1: null [cytoplasm] => nucleus_RNA_Sod2 [nucleus]
   modifier: dnabound_Foxo1_unpolyubiquitinated_unphosphorylated [dnabound] (raises the rate)
   rate = Function_for_transcription_of_sod2_by_dnabound_Foxo1_Pa0_pUb0(dnabound, dnabound_Foxo1_Pa0_pUb0, ktranscr)
46. transcription of inr by dnabound_Foxo1_polyubiquitinated: null [cytoplasm] => nucleus_RNA_Inr [nucleus]
   modifier: dnabound_Foxo1_polyubiquitinated [dnabound] (raises the rate)
   rate = Function_for_transcription_of_inr_by_dnabound_Foxo1_Pa0_pUb1(dnabound, dnabound_Foxo1_Pa0_pUb1, ktranscr)
47. transcription of sod2 by dnabound_Foxo1_polyubiquitinated: null [cytoplasm] => nucleus_RNA_Sod2 [nucleus]
   modifier: dnabound_Foxo1_polyubiquitinated [dnabound] (raises the rate)
   rate = Function_for_transcription_of_sod2_by_dnabound_Foxo1_Pa0_pUb1(dnabound, dnabound_Foxo1_Pa0_pUb1, ktranscr)
48. transcription of inr by dnabound_Foxo1_phosphorylated: null [cytoplasm] => nucleus_RNA_Inr [nucleus]
   modifier: dnabound_Foxo1_phosphorylated [dnabound] (raises the rate)
   rate = Function_for_transcription_of_inr_by_dnabound_Foxo1_Pa1_pUb0(dnabound, dnabound_Foxo1_Pa1_pUb0, ktranscr)
49. transcription of sod2 by dnabound_Foxo1_phosphorylated: null [cytoplasm] => nucleus_RNA_Sod2 [nucleus]
   modifier: dnabound_Foxo1_phosphorylated [dnabound] (raises the rate)
   rate = Function_for_transcription_of_sod2_by_dnabound_Foxo1_Pa1_pUb0(dnabound, dnabound_Foxo1_Pa1_pUb0, ktranscr)
50. transcription of inr by dnabound_Foxo1_Pa1_polyubiquitinated: null [cytoplasm] => nucleus_RNA_Inr [nucleus]
   modifier: dnabound_Foxo1_polyubiquitinated_phosphorylated [dnabound] (raises the rate)
   rate = Function_for_transcription_of_inr_by_dnabound_Foxo1_Pa1_pUb1(dnabound, dnabound_Foxo1_Pa1_pUb1, ktranscr)
51. transcription of sod2 by dnabound_Foxo1_Pa1_polyubiquitinated: null [cytoplasm] => nucleus_RNA_Sod2 [nucleus]
   modifier: dnabound_Foxo1_polyubiquitinated_phosphorylated [dnabound] (raises the rate)
   rate = Function_for_transcription_of_sod2_by_dnabound_Foxo1_Pa1_pUb1(dnabound, dnabound_Foxo1_Pa1_pUb1, ktranscr)
52. basal transcription of inr: null [cytoplasm] => nucleus_RNA_Inr [nucleus]
   rate = Constant_flux__irreversible(transcription_rate)
   GO:0006351
53. export of inr RNA: nucleus_RNA_Inr [nucleus] => cytoplasm_RNA_Inr [cytoplasm]
   rate = Function_for_export_of_inr_RNA(kexp, nucleus, nucleus_RNA_Inr)
   GO:0051168
54. cyto degradation of inr RNA: cytoplasm_RNA_Inr [cytoplasm] => null [cytoplasm]
   rate = cytoplasm * Function_for_cyto_degr_of_inr_RNA(cytoplasm, cytoplasm_RNA_Inr, kmdeg)
55. translation of inr: null [cytoplasm] => cytoplasm_Inr [cytoplasm]
   modifier: cytoplasm_RNA_Inr [cytoplasm] (raises the rate)
   rate = cytoplasm * Function_for_translation_of_inr(cytoplasm, cytoplasm_RNA_Inr, ktransl)
   GO:0006412
56. degradation of Inr protein: cytoplasm_Inr [cytoplasm] => null [cytoplasm]
   rate = cytoplasm * Function_for_degradation_of_Inr_protein(cytoplasm, cytoplasm_Inr, kpdeg)
57. basal transcription of sod2: null [cytoplasm] => nucleus_RNA_Sod2 [nucleus]
   rate = Constant_flux__irreversible(transcription_rate)
   GO:0006351
58. export of sod2 RNA: nucleus_RNA_Sod2 [nucleus] => cytoplasm_RNA_Sod2 [cytoplasm]
   rate = Function_for_export_of_sod2_RNA(kexp, nucleus, nucleus_RNA_Sod2)
   GO:0051168
59. cyto degradation of sod2 RNA: cytoplasm_RNA_Sod2 [cytoplasm] => null [cytoplasm]
   rate = cytoplasm * Function_for_cyto_degr_of_sod2_RNA(cytoplasm, cytoplasm_RNA_Sod2, kmdeg)
60. translation of sod2: null [cytoplasm] => cytoplasm_Sod2 [cytoplasm]
   modifier: cytoplasm_RNA_Sod2 [cytoplasm] (raises the rate)
   rate = cytoplasm * Function_for_translation_of_sod2(cytoplasm, cytoplasm_RNA_Sod2, ktransl)
   GO:0006412
61. degradation of Sod2 protein: cytoplasm_Sod2 [cytoplasm] => null [cytoplasm]
   rate = cytoplasm * Function_for_degradation_of_Sod2_protein(cytoplasm, cytoplasm_Sod2, kpdeg)

Rules and equations
- Foxo1_pUb1_tot = (cytoplasm_Foxo1_Pa0_pUb1 * cytoplasm + nucleus_Foxo1_Pa0_pUb1 * nucleus + dnabound_Foxo1_Pa0_pUb1 * dnabound + cytoplasm_Foxo1_Pa1_pUb1 * cytoplasm + nucleus_Foxo1_Pa1_pUb1 * nucleus + dnabound_Foxo1_Pa1_pUb1 * dnabound) / extracellular
- cytoplasm_Foxo1_tot = (cytoplasm_Foxo1_Pa0_pUb0 * cytoplasm + cytoplasm_Foxo1_Pa0_pUb1 * cytoplasm + cytoplasm_Foxo1_Pa1_pUb0 * cytoplasm + cytoplasm_Foxo1_Pa1_pUb1 * cytoplasm) / extracellular
- Foxo1_Pa0_tot = (cytoplasm_Foxo1_Pa0_pUb0 * cytoplasm + nucleus_Foxo1_Pa0_pUb0 * nucleus + dnabound_Foxo1_Pa0_pUb0 * dnabound + cytoplasm_Foxo1_Pa0_pUb1 * cytoplasm + nucleus_Foxo1_Pa0_pUb1 * nucleus + dnabound_Foxo1_Pa0_pUb1 * dnabound) / extracellular
- Foxo1_Pa1_tot = (cytoplasm_Foxo1_Pa1_pUb0 * cytoplasm + nucleus_Foxo1_Pa1_pUb0 * nucleus + dnabound_Foxo1_Pa1_pUb0 * dnabound + cytoplasm_Foxo1_Pa1_pUb1 * cytoplasm + nucleus_Foxo1_Pa1_pUb1 * nucleus + dnabound_Foxo1_Pa1_pUb1 * dnabound) / extracellular
- Foxo1_pUb0_tot = (cytoplasm_Foxo1_Pa0_pUb0 * cytoplasm + nucleus_Foxo1_Pa0_pUb0 * nucleus + dnabound_Foxo1_Pa0_pUb0 * dnabound + cytoplasm_Foxo1_Pa1_pUb0 * cytoplasm + nucleus_Foxo1_Pa1_pUb0 * nucleus + dnabound_Foxo1_Pa1_pUb0 * dnabound) / extracellular
- nucleus_Foxo1_tot = (nucleus_Foxo1_Pa0_pUb0 * nucleus + nucleus_Foxo1_Pa0_pUb1 * nucleus + nucleus_Foxo1_Pa1_pUb0 * nucleus + nucleus_Foxo1_Pa1_pUb1 * nucleus) / extracellular
- dnabound_Foxo1_tot = (dnabound_Foxo1_Pa0_pUb0 * dnabound + dnabound_Foxo1_Pa0_pUb1 * dnabound + dnabound_Foxo1_Pa1_pUb0 * dnabound + dnabound_Foxo1_Pa1_pUb1 * dnabound) / extracellular
- Foxo1_all = (cytoplasm_Foxo1_tot * extracellular + nucleus_Foxo1_tot * extracellular + dnabound_Foxo1_tot * extracellular) / extracellular
- Foxo1_total_rate = Foxo1_all / Metabolite_21

Functions
- Constant_flux__irreversible(v) = v
- Function_for_Synthesis(E2F1, cytoplasm, ksynth) = E2F1 * cytoplasm * ksynth / cytoplasm
- Function_for_transport_cytoplasm_Foxo1_Pa0_pUb0_to_nucleus_Foxo1_Pa0_pUb0(cytoplasm, cytoplasm_Foxo1_Pa0_pUb0, ktr) = cytoplasm_Foxo1_Pa0_pUb0 * cytoplasm * ktr
- Function_for_transport_nucleus_Foxo1_Pa0_pUb0_to_cytoplasm_Foxo1_Pa0_pUb0(ktr, nucleus, nucleus_Foxo1_Pa0_pUb0) = nucleus_Foxo1_Pa0_pUb0 * nucleus * ktr
- Function_for_transport_nucleus_Foxo1_Pa0_pUb0_to_dnabound_Foxo1_Pa0_pUb0(ktr, nucleus, nucleus_Foxo1_Pa0_pUb0) = nucleus_Foxo1_Pa0_pUb0 * nucleus * ktr
- Function_for_transport_dnabound_Foxo1_Pa0_pUb0_to_nucleus_Foxo1_Pa0_pUb0(dnabound, dnabound_Foxo1_Pa0_pUb0, ktr) = dnabound_Foxo1_Pa0_pUb0 * dnabound * ktr
- Function_for_transport_cytoplasm_Foxo1_Pa0_pUb1_to_nucleus_Foxo1_Pa0_pUb1(cytoplasm, cytoplasm_Foxo1_Pa0_pUb1, ktr) = cytoplasm_Foxo1_Pa0_pUb1 * cytoplasm * ktr
- Function_for_transport_nucleus_Foxo1_Pa0_pUb1_to_cytoplasm_Foxo1_Pa0_pUb1(ktr, nucleus, nucleus_Foxo1_Pa0_pUb1) = nucleus_Foxo1_Pa0_pUb1 * nucleus * ktr
- Function_for_transport_nucleus_Foxo1_Pa0_pUb1_to_dnabound_Foxo1_Pa0_pUb1(ktr, nucleus, nucleus_Foxo1_Pa0_pUb1) = nucleus_Foxo1_Pa0_pUb1 * nucleus * ktr
- Function_for_transport_dnabound_Foxo1_Pa0_pUb1_to_nucleus_Foxo1_Pa0_pUb1(dnabound, dnabound_Foxo1_Pa0_pUb1, ktr) = dnabound_Foxo1_Pa0_pUb1 * dnabound * ktr
- Function_for_transport_cytoplasm_Foxo1_Pa1_pUb0_to_nucleus_Foxo1_Pa1_pUb0(cytoplasm, cytoplasm_Foxo1_Pa1_pUb0, ktr) = cytoplasm_Foxo1_Pa1_pUb0 * cytoplasm * ktr
- Function_for_transport_nucleus_Foxo1_Pa1_pUb0_to_cytoplasm_Foxo1_Pa1_pUb0(ktr, nucleus, nucleus_Foxo1_Pa1_pUb0) = nucleus_Foxo1_Pa1_pUb0 * nucleus * ktr
- Function_for_transport_nucleus_Foxo1_Pa1_pUb0_to_dnabound_Foxo1_Pa1_pUb0(ktr, nucleus, nucleus_Foxo1_Pa1_pUb0) = nucleus_Foxo1_Pa1_pUb0 * nucleus * ktr
- Function_for_transport_dnabound_Foxo1_Pa1_pUb0_to_nucleus_Foxo1_Pa1_pUb0(dnabound, dnabound_Foxo1_Pa1_pUb0, ktr) = dnabound_Foxo1_Pa1_pUb0 * dnabound * ktr
- Function_for_transport_cytoplasm_Foxo1_Pa1_pUb1_to_nucleus_Foxo1_Pa1_pUb1(cytoplasm, cytoplasm_Foxo1_Pa1_pUb1, ktr) = cytoplasm_Foxo1_Pa1_pUb1 * cytoplasm * ktr
- Function_for_transport_nucleus_Foxo1_Pa1_pUb1_to_cytoplasm_Foxo1_Pa1_pUb1(ktr, nucleus, nucleus_Foxo1_Pa1_pUb1) = nucleus_Foxo1_Pa1_pUb1 * nucleus * ktr
- Function_for_transport_nucleus_Foxo1_Pa1_pUb1_to_dnabound_Foxo1_Pa1_pUb1(ktr, nucleus, nucleus_Foxo1_Pa1_pUb1) = nucleus_Foxo1_Pa1_pUb1 * nucleus * ktr
- Function_for_transport_dnabound_Foxo1_Pa1_pUb1_to_nucleus_Foxo1_Pa1_pUb1(dnabound, dnabound_Foxo1_Pa1_pUb1, ktr) = dnabound_Foxo1_Pa1_pUb1 * dnabound * ktr
- Function_for_conversion_of_cytoplasm_Foxo1_Pa0_pUb0_to_cytoplasm_Foxo1_Pa1_pUb0_by_Akt(Akt, cytoplasm, cytoplasm_Foxo1_Pa0_pUb0, kkin) = cytoplasm_Foxo1_Pa0_pUb0 * cytoplasm * Akt * cytoplasm * kkin / cytoplasm
- Function_for_conversion_of_nucleus_Foxo1_Pa0_pUb0_to_nucleus_Foxo1_Pa1_pUb0_by_Akt(Akt, cytoplasm, kkin, nucleus, nucleus_Foxo1_Pa0_pUb0) = nucleus_Foxo1_Pa0_pUb0 * nucleus * Akt * cytoplasm * kkin
- Function_for_conversion_of_dnabound_Foxo1_Pa0_pUb0_to_dnabound_Foxo1_Pa1_pUb0_by_Akt(Akt, cytoplasm, dnabound, dnabound_Foxo1_Pa0_pUb0, kkin) = dnabound_Foxo1_Pa0_pUb0 * dnabound * Akt * cytoplasm * kkin
- Function_for_conversion_of_cytoplasm_Foxo1_Pa0_pUb1_to_cytoplasm_Foxo1_Pa1_pUb1_by_Akt(Akt, cytoplasm, cytoplasm_Foxo1_Pa0_pUb1, kkin) = cytoplasm_Foxo1_Pa0_pUb1 * cytoplasm * Akt * cytoplasm * kkin / cytoplasm
- Function_for_conversion_of_nucleus_Foxo1_Pa0_pUb1_to_nucleus_Foxo1_Pa1_pUb1_by_Akt(Akt, cytoplasm, kkin, nucleus, nucleus_Foxo1_Pa0_pUb1) = nucleus_Foxo1_Pa0_pUb1 * nucleus * Akt * cytoplasm * kkin
- Function_for_conversion_of_dnabound_Foxo1_Pa0_pUb1_to_dnabound_Foxo1_Pa1_pUb1_by_Akt(Akt, cytoplasm, dnabound, dnabound_Foxo1_Pa0_pUb1, kkin) = dnabound_Foxo1_Pa0_pUb1 * dnabound * Akt * cytoplasm * kkin
- Function_for_conversion_of_cytoplasm_Foxo1_Pa0_pUb0_to_cytoplasm_Foxo1_Pa1_pUb0_by_SGK(SGK, cytoplasm, cytoplasm_Foxo1_Pa0_pUb0, kkin) = cytoplasm_Foxo1_Pa0_pUb0 * cytoplasm * SGK * cytoplasm * kkin / cytoplasm
- Function_for_conversion_of_nucleus_Foxo1_Pa0_pUb0_to_nucleus_Foxo1_Pa1_pUb0_by_SGK(SGK, cytoplasm, kkin, nucleus, nucleus_Foxo1_Pa0_pUb0) = nucleus_Foxo1_Pa0_pUb0 * nucleus * SGK * cytoplasm * kkin
- Function_for_conversion_of_dnabound_Foxo1_Pa0_pUb0_to_dnabound_Foxo1_Pa1_pUb0_by_SGK(SGK, cytoplasm, dnabound, dnabound_Foxo1_Pa0_pUb0, kkin) = dnabound_Foxo1_Pa0_pUb0 * dnabound * SGK * cytoplasm * kkin
- Function_for_conversion_of_cytoplasm_Foxo1_Pa0_pUb1_to_cytoplasm_Foxo1_Pa1_pUb1_by_SGK(SGK, cytoplasm, cytoplasm_Foxo1_Pa0_pUb1, kkin) = cytoplasm_Foxo1_Pa0_pUb1 * cytoplasm * SGK * cytoplasm * kkin / cytoplasm
- Function_for_conversion_of_nucleus_Foxo1_Pa0_pUb1_to_nucleus_Foxo1_Pa1_pUb1_by_SGK(SGK, cytoplasm, kkin, nucleus, nucleus_Foxo1_Pa0_pUb1) = nucleus_Foxo1_Pa0_pUb1 * nucleus * SGK * cytoplasm * kkin
- Function_for_conversion_of_dnabound_Foxo1_Pa0_pUb1_to_dnabound_Foxo1_Pa1_pUb1_by_SGK(SGK, cytoplasm, dnabound, dnabound_Foxo1_Pa0_pUb1, kkin) = dnabound_Foxo1_Pa0_pUb1 * dnabound * SGK * cytoplasm * kkin
- Function_for_conversion_of_cytoplasm_Foxo1_Pa1_pUb0_to_cytoplasm_Foxo1_Pa0_pUb0_by_PP2A(PP2A, cytoplasm, cytoplasm_Foxo1_Pa1_pUb0, kdephos) = cytoplasm_Foxo1_Pa1_pUb0 * cytoplasm * PP2A * cytoplasm * kdephos / cytoplasm
- Function_for_conversion_of_nucleus_Foxo1_Pa1_pUb0_to_nucleus_Foxo1_Pa0_pUb0_by_PP2A(PP2A, cytoplasm, kdephos, nucleus, nucleus_Foxo1_Pa1_pUb0) = nucleus_Foxo1_Pa1_pUb0 * nucleus * PP2A * cytoplasm * kdephos
- Function_for_conversion_of_dnabound_Foxo1_Pa1_pUb0_to_dnabound_Foxo1_Pa0_pUb0_by_PP2A(PP2A, cytoplasm, dnabound, dnabound_Foxo1_Pa1_pUb0, kdephos) = dnabound_Foxo1_Pa1_pUb0 * dnabound * PP2A * cytoplasm * kdephos
- Function_for_conversion_of_cytoplasm_Foxo1_Pa1_pUb1_to_cytoplasm_Foxo1_Pa0_pUb1_by_PP2A(PP2A, cytoplasm, cytoplasm_Foxo1_Pa1_pUb1, kdephos) = cytoplasm_Foxo1_Pa1_pUb1 * cytoplasm * PP2A * cytoplasm * kdephos / cytoplasm
- Function_for_conversion_of_nucleus_Foxo1_Pa1_pUb1_to_nucleus_Foxo1_Pa0_pUb1_by_PP2A(PP2A, cytoplasm, kdephos, nucleus, nucleus_Foxo1_Pa1_pUb1) = nucleus_Foxo1_Pa1_pUb1 * nucleus * PP2A * cytoplasm * kdephos
- Function_for_conversion_of_dnabound_Foxo1_Pa1_pUb1_to_dnabound_Foxo1_Pa0_pUb1_by_PP2A(PP2A, cytoplasm, dnabound, dnabound_Foxo1_Pa1_pUb1, kdephos) = dnabound_Foxo1_Pa1_pUb1 * dnabound * PP2A * cytoplasm * kdephos
- Function_for_conversion_of_cytoplasm_Foxo1_Pa0_pUb0_to_cytoplasm_Foxo1_Pa0_pUb1_by_SCF(SCF, cytoplasm, cytoplasm_Foxo1_Pa0_pUb0, kub) = cytoplasm_Foxo1_Pa0_pUb0 * cytoplasm * SCF * cytoplasm * kub / cytoplasm
- Function_for_conversion_of_nucleus_Foxo1_Pa0_pUb0_to_nucleus_Foxo1_Pa0_pUb1_by_SCF(SCF, cytoplasm, kub, nucleus, nucleus_Foxo1_Pa0_pUb0) = nucleus_Foxo1_Pa0_pUb0 * nucleus * SCF * cytoplasm * kub
- Function_for_conversion_of_dnabound_Foxo1_Pa0_pUb0_to_dnabound_Foxo1_Pa0_pUb1_by_SCF(SCF, cytoplasm, dnabound, dnabound_Foxo1_Pa0_pUb0, kub) = dnabound_Foxo1_Pa0_pUb0 * dnabound * SCF * cytoplasm * kub
- Function_for_conversion_of_cytoplasm_Foxo1_Pa1_pUb0_to_cytoplasm_Foxo1_Pa1_pUb1_by_SCF(SCF, cytoplasm, cytoplasm_Foxo1_Pa1_pUb0, kub) = cytoplasm_Foxo1_Pa1_pUb0 * cytoplasm * SCF * cytoplasm * kub / cytoplasm
- Function_for_conversion_of_nucleus_Foxo1_Pa1_pUb0_to_nucleus_Foxo1_Pa1_pUb1_by_SCF(SCF, cytoplasm, kub, nucleus, nucleus_Foxo1_Pa1_pUb0) = nucleus_Foxo1_Pa1_pUb0 * nucleus * SCF * cytoplasm * kub
- Function_for_conversion_of_dnabound_Foxo1_Pa1_pUb0_to_dnabound_Foxo1_Pa1_pUb1_by_SCF(SCF, cytoplasm, dnabound, dnabound_Foxo1_Pa1_pUb0, kub) = dnabound_Foxo1_Pa1_pUb0 * dnabound * SCF * cytoplasm * kub
- Function_for_degradation_of_cytoplasm_Foxo1_Pa0_pUb1(Proteasome, cytoplasm, cytoplasm_Foxo1_Pa0_pUb1, kdeg) = cytoplasm_Foxo1_Pa0_pUb1 * cytoplasm * Proteasome * cytoplasm * kdeg / cytoplasm
- Function_for_degradation_of_cytoplasm_Foxo1_Pa1_pUb1(Proteasome, cytoplasm, cytoplasm_Foxo1_Pa1_pUb1, kdeg) = cytoplasm_Foxo1_Pa1_pUb1 * cytoplasm * Proteasome * cytoplasm * kdeg / cytoplasm
- Function_for_transcription_of_inr_by_dnabound_Foxo1_Pa0_pUb0(dnabound, dnabound_Foxo1_Pa0_pUb0, ktranscr) = dnabound_Foxo1_Pa0_pUb0 * dnabound * ktranscr
- Function_for_transcription_of_sod2_by_dnabound_Foxo1_Pa0_pUb0(dnabound, dnabound_Foxo1_Pa0_pUb0, ktranscr) = dnabound_Foxo1_Pa0_pUb0 * dnabound * ktranscr
- Function_for_transcription_of_inr_by_dnabound_Foxo1_Pa0_pUb1(dnabound, dnabound_Foxo1_Pa0_pUb1, ktranscr) = dnabound_Foxo1_Pa0_pUb1 * dnabound * ktranscr
- Function_for_transcription_of_sod2_by_dnabound_Foxo1_Pa0_pUb1(dnabound, dnabound_Foxo1_Pa0_pUb1, ktranscr) = dnabound_Foxo1_Pa0_pUb1 * dnabound * ktranscr
- Function_for_transcription_of_inr_by_dnabound_Foxo1_Pa1_pUb0(dnabound, dnabound_Foxo1_Pa1_pUb0, ktranscr) = dnabound_Foxo1_Pa1_pUb0 * dnabound * ktranscr
- Function_for_transcription_of_sod2_by_dnabound_Foxo1_Pa1_pUb0(dnabound, dnabound_Foxo1_Pa1_pUb0, ktranscr) = dnabound_Foxo1_Pa1_pUb0 * dnabound * ktranscr
- Function_for_transcription_of_inr_by_dnabound_Foxo1_Pa1_pUb1(dnabound, dnabound_Foxo1_Pa1_pUb1, ktranscr) = dnabound_Foxo1_Pa1_pUb1 * dnabound * ktranscr
- Function_for_transcription_of_sod2_by_dnabound_Foxo1_Pa1_pUb1(dnabound, dnabound_Foxo1_Pa1_pUb1, ktranscr) = dnabound_Foxo1_Pa1_pUb1 * dnabound * ktranscr
- Function_for_export_of_inr_RNA(kexp, nucleus, nucleus_RNA_Inr) = nucleus_RNA_Inr * nucleus * kexp
- Function_for_cyto_degr_of_inr_RNA(cytoplasm, cytoplasm_RNA_Inr, kmdeg) = cytoplasm_RNA_Inr * cytoplasm * kmdeg / cytoplasm
- Function_for_translation_of_inr(cytoplasm, cytoplasm_RNA_Inr, ktransl) = cytoplasm_RNA_Inr * cytoplasm * ktransl / cytoplasm
- Function_for_degradation_of_Inr_protein(cytoplasm, cytoplasm_Inr, kpdeg) = cytoplasm_Inr * cytoplasm * kpdeg / cytoplasm
- Function_for_export_of_sod2_RNA(kexp, nucleus, nucleus_RNA_Sod2) = nucleus_RNA_Sod2 * nucleus * kexp
- Function_for_cyto_degr_of_sod2_RNA(cytoplasm, cytoplasm_RNA_Sod2, kmdeg) = cytoplasm_RNA_Sod2 * cytoplasm * kmdeg / cytoplasm
- Function_for_translation_of_sod2(cytoplasm, cytoplasm_RNA_Sod2, ktransl) = cytoplasm_RNA_Sod2 * cytoplasm * ktransl / cytoplasm
- Function_for_degradation_of_Sod2_protein(cytoplasm, cytoplasm_Sod2, kpdeg) = cytoplasm_Sod2 * cytoplasm * kpdeg / cytoplasm

Parameters
transcription_rate = 3; kmdeg = 5.622; kpdeg = 0.0019; kdeg = 0.0001; kdephos = 5e-05; kexp = 0.22; kkin = 5e-05; kub1 = 1e-06; kub2 = 3e-06; ksynth = 0.0055; ktranscr = 0.3; ktransl = 1.23
ktr1_181818 = 0.181818; ktr2_0181818 = 0.0181818; ktr3_125 = 0.125; ktr4_055 = 0.055; ktr5_25 = 0.25; ktr4_55 = 0.55; Metabolite_21 (Initial for Foxo1_total) = 1.20482e+14

Initial assignments
- Metabolite_21 = Foxo1_all